Possible Homo sapiens genes, matched automatically to the figure's text: KRAS, HRAS, NRAS, PIK3CA, PIK3CB, PIK3CD, PIK3CG, PIK3R3, PIK3R4, PIK3R5, PIK3R6, PIK3R1, PIK3R2, CAMK4, CAMK2G, CAMK1, CAMK1D, CAMK1G, CAMK2A, CAMK2B, CAMK2D, MAPK1, MAPK3, MAPK11, MAPK12, MAPK13, MAPK14, MAPK8, MAPK9, MAPK10, EPHB2, PRKAR1A, PRKAR1B, PRKAR2A, PRKAR2B, PRKACA, PRKACB, PRKACG, AKT1, AKT2, AKT3, CREB1, ATF4, ATF2

Caption: A putative model of positive and negative loops in the regulation of CREB-1 and CREB-2 expression and likely pathways by which Olibanum could control these loops. CREB-1, main memory transcription factor, regulates the expression of several genes such as its own and CREB-2 by binding to CRE sequences in the promoter of genes. To be activated, CREB-1 should be phosphorylated by kinases CaMK, ERK, PKA, AKT and MAPK. Each of these kinases is belong to a pathway which activated by different extracellular signals. Activated CREB-1 induces its own as well as CREB-2 transcription in a positive-feedback loop. Increased levels of CREB-2 promote the negative-feedback loop and repress the expression of its own and CREB-1. Olibanum is able to increase the expression of CREB-1 and then CREB-2 likely via phosphorylation and activation of CREB-1. However, the precise mechanism by which Olibanum induces signaling pathways is unclear and needs further investigation
Paper: Beta-Boswellic Acid and Ethanolic Extract of Olibanum Regulating the Expression Levels of CREB-1 and CREB-2 Genes. Asiyeh Jebelli, et al. Iran J Pharm Res. 2019 Spring;18(2):877-886. PMC6706725, F4
Pathway figure: Putative model of positive and negative loops in the regulation of CREB-1 and CREB-2 expression and likely pathways by which Olibanum could control these loops
